Relations of Homo sapiens LBP in Comparative Toxicogenomics Database, through Pathway Commons
Gene-to-gene relations here were derived automatically, often by joining two papers through a shared chemical. They need not mean that one gene acts on the other.

LBP has its expression controlled by INS [PMID 28628672].
LBP has its state changed by ABCG2 [PMID 23896426, 37660740]; CA1 [PMID 23720494, 23896426]; EGF [PMID 1502195, 23896426]; ESR1 [PMID 23896426, 31689473]; GCLC [PMID 23896426]; HSPA1B [PMID 16513158, 23896426]; IFNA1 [PMID 16005709, 23896426]; IFNA13 [PMID 16005709, 23896426]; IFNG [PMID 19306086, 23896426]; IL1A [PMID 1502195, 9278552, 23896426]; IL1B [PMID 1502195, 23896426]; IL6 [PMID 16513158, 20471814, 21333594, 23896426]; LEP [PMID 10965932, 23896426]; MCOLN1 [PMID 20864526, 23896426]; MIR182 [PMID 22045813, 23896426]; MIR183 [PMID 22045813, 23896426]; MIR96 [PMID 22045813, 23896426]; MT1A [PMID 22995156, 23896426]; MT2A [PMID 20303360, 21328412, 23896426]; NBDY [PMID 23720494, 23896426]; NGB [PMID 19154338, 23896426]; PPCDC [PMID 23720494, 23896426]; PSEN1 [PMID 21239495, 23896426]; SLC11A2 [PMID 12388109, 19306086, 22562489, 23896426, 28904291]; SLC30A1 [PMID 18615482, 23896426].
LBP has its state changed by SLC30A2 [PMID 17065149, 17126599, 17349999, 19494234, 19496757, 23896426]; SLC30A3 [PMID 17349999, 23896426]; SLC30A5 [PMID 17234632, 23896426]; SLC30A8 [PMID 16984975, 23896426]; SLC39A1 [PMID 11301334, 12888280, 14525987, 15322118, 17126599, 23896426 and 1 more]; SLC39A14 [PMID 23896426, 28904291]; SLC39A4 [PMID 12801924, 14709598, 15322118, 17126599, 17202136, 23896426]; SLC39A6 [PMID 12839489, 17126599, 18272141, 23896426]; SLC39A8 [PMID 18390834, 22345571, 23896426, 26102734, 34822840]; SLC47A1 [PMID 23896426, 27871888]; SLC47A2 [PMID 23896426, 27871888]; SLC8A1 [PMID 10329968, 23896426]; TNF [PMID 7532385, 16513158, 19306086, 22345571, 23896426]; TRPM7 [PMID 23896426, 30770447, 32080757]; TRPV5 [PMID 23896426, 23968883]; TRPV6 [PMID 21146870, 23896426, 23968883].
LBP is affected by 17beta-estradiol [PMID 20106945, 32145629]; 2,2',4,4'-Tetrabromodiphenyl ether [PMID 31675489]; 2,4,6-tribromophenol [PMID 31675489]; 2,4-dibromophenyl 2,4,6-tribromophenyl ether [PMID 31675489]; 3,3',5,5'-tetrabromobisphenol A [PMID 25461914, 31675489]; 3-isobutyl-1-methyl-7H-xanthine [PMID 28628672]; 4,4'-sulfonyldiphenol [PMID 27685785, 28628672, 30951980]; CGP 52608 [PMID 28238834]; O-methyleugenol [PMID 32234424]; Resveratrol [PMID 23557933]; S-(1,2-dichlorovinyl)-L-cysteine [PMID 35811015]; Zinc deficiency; atazanavir sulfate [PMID 33819548]; benzo[a]pyrene [PMID 19770486, 20106945, 27901495, 32234424]; bisphenol A [PMID 17010207, 26063408, 27685785, 30951980, 31601247, 31675489 and 1 more]; butanal [PMID 26079696]; cadmium atom; calcitriol [PMID 26485663]; chenodeoxycholic acid [PMID 33819548]; cyclosporin A [PMID 19770486, 20106945, 27989131, 33819548]; decabromodiphenyl ether [PMID 31675489]; deoxycholic acid [PMID 33819548]; dexamethasone [PMID 28628672]; fulvestrant [PMID 31601247]; glycochenodeoxycholic acid [PMID 33819548].
LBP is affected by glycocholic acid [PMID 33819548]; glycodeoxycholic acid [PMID 33819548]; indometacin [PMID 28628672]; ketamine [PMID 19540866]; lipopolysaccharide [PMID 14609719, 20699433, 35811015]; methotrexate [PMID 17400583, 24136188]; nefazodone [PMID 33819548]; nickel atom [PMID 24768652, 25583101]; paracetamol [PMID 17522070, 17585979, 26690555, 29067470, 33819548]; progesterone [PMID 21540246]; silicon dioxide [PMID 25895662]; sodium arsenite [PMID 29301061]; valproic acid [PMID 29154799].
LBP is in a complex with RORA.